SynGO synapse annotation of Grid2
GO-CAM causal activity model. Organism: Mus musculus.
Rationale: Authors show that NRXN1(SS4+) and NRXN3(SS4+) regulate NMDARs and AMPARs via the cerebellin-dependent activation of GluDs that transduce distinct presynaptic neurexin signals into different postsynaptic receptor responses. The Neurexin alternative splicing site 4 (SS4) is critical to these signaling pathways. Figure 4,5: Minimal GluD1 (GRID1) and GluD2 (GRID2) constructs containing only their N-terminal cerebellin-binding and C-terminal cytoplasmic domains, joined by an unrelated transmembrane region (of CD4), referred to as GluD1-CD4TMR and GluD2-CD4TMR fully control the levels of NMDA and AMPA receptors. AMPA/NMDA ratio phenotypes of GluD1 knockout1 mice were fully rescued by expressing wildtype GluD1, wildtype GluD2 and the "CD4TMR" constructs thereof.. Experimental description: All mice described in this study were maintained on a hybrid C57BL/6/ SV129/CD1 (wild-type) background CRISPR-Cas9 knockin (KI) mice were obtained from Jackson Laboratory ( Jax stock no: 024858). GluD2 mutants are shown in Extended Data Fig. 5
Gene products: Grid2

Annotated activities:
1. activity of Grid2 [cell-based assay, knockout, patch-clamp recording: PMID 34135511]
   part of: regulation of postsynaptic membrane neurotransmitter receptor levels (occurs in glutamatergic synapse (part of hippocampal formation)) [PMID 34135511]